Relations of Homo sapiens KCNV1 in Comparative Toxicogenomics Database, through Pathway Commons
Gene-to-gene relations here were derived automatically, often by joining two papers through a shared chemical. They need not mean that one gene acts on the other.

KCNV1 has its expression controlled by NOG [PMID 27188386].
KCNV1 has its state changed by AQP7 [PMID 11972053, 32406909]; AQP9 [PMID 11972053, 19341753, 32406909]; AS3MT [PMID 28537708, 32406909]; CTSL [PMID 23968587, 32406909]; GSTO1 [PMID 16930657, 32406909]; PNP [PMID 12928150, 19248796, 32406909]; SLCO1B1 [PMID 16479312, 32406909].
KCNV1 is affected by 17beta-estradiol [PMID 31614463]; 4-nonylphenol [PMID 23626723]; 4-tert-octylphenol [PMID 23626723]; MeIQx [PMID 20816883]; N-Nitrosopyrrolidine [PMID 32234424]; O-methyleugenol [PMID 32234424]; S-(1,2-dichlorovinyl)-L-cysteine [PMID 35811015]; aflatoxin B1 [PMID 20106945, 22100608, 30157460]; arsenite(3-) [PMID 32406909]; benzo[a]pyrene [PMID 27901495, 32234424]; butanal [PMID 26079696]; dorsomorphin [PMID 27188386]; lipopolysaccharide [PMID 35811015]; niclosamide [PMID 36318118]; panobinostat [PMID 27188386]; propanal [PMID 26079696]; sodium arsenite [PMID 25879800, 28589171]; sunitinib [PMID 31533062]; trichostatin A [PMID 24935251, 26272509, 27188386]; valproic acid [PMID 23179753, 24383497, 24935251, 26272509, 27188386, 28001369].
KCNV1 is in a complex with G3BP1.